# UBE2I
Organism: Homo sapiens

Complexes listed under this subunit:
- UBE2I x4 [PDB; PDB:6syf]
- IPO13, UBE2I [PDB; PDB:2xwu]
- UBE2I x2, RWDD3 [PDB; PDB:4y1l]
- UBE2K x2, UBE2I x2 [PDB; PDB:2o25]
- UBE2I, UBA2 [PDB; PDB:5fq2, PDB:2px9, PDB:4w5v]
- HT_DM_Cluster470: FOXN1, UBE2I, FOXR1, FOXN4 [Compleat; PMID 22036573]
- RANGAP1, UBE2I [PDB; PDB:2grn, PDB:2grq, PDB:2grp, PDB:2gro, PDB:2grr]
- NR3C2-UBC9-SRC-1 complex: NR3C2, UBE2I, NCOA1 [CORUM, Compleat; PMID 17105732]
- synaptonemal complex: MSH4, MSH5, TOP2A, SYN1, MLH1, HSPA2, UBE2I, TOP2B, WAPL, P3H4, SYCP2, MLH3, STAG3 [Compleat; PMID 10698974, 10341103, 8610150]
- E3 ligase (RANBP2) complex: RANGAP1, RANBP2, UBE2I [ComplexPortal; PMID 27160050, 14755292, 22194619, 22464730; PDB:2GRR, PDB:3UIP, PDB:2GRN, PDB:2GRP, PDB:2GRQ, PDB:2GRO, PDB:5FQ2, PDB:2PE6]